N-methylmaleimide
Homo sapiens, Comparative Toxicogenomics Database, MeSH C527323

Effects on cell and tissue processes:
- N-methylmaleimide results in increased negative regulation of monooxygenase activity, in Microsomes, Liver (PMID 28726718)
- [N-methylmaleimide results in increased negative regulation of monooxygenase activity] which results in decreased oxidation of Midazolam, in Microsomes, Liver (PMID 28726718)
- [[N-methylmaleimide results in increased negative regulation of monooxygenase activity] which results in decreased oxidation of Midazolam] which results in decreased chemical synthesis of 1-hydroxymethylmidazolam, in Microsomes, Liver (PMID 28726718)
- [N-methylmaleimide results in increased negative regulation of monooxygenase activity] which results in decreased oxidation of Tacrine, in Microsomes, Liver (PMID 28726718)
- [[N-methylmaleimide results in increased negative regulation of monooxygenase activity] which results in decreased oxidation of Tacrine] which results in decreased chemical synthesis of velnacrine, in Microsomes, Liver (PMID 28726718)
- [N-methylmaleimide results in increased negative regulation of monooxygenase activity] which results in decreased oxidation of Testosterone, in Microsomes, Liver (PMID 28726718)
- [[N-methylmaleimide results in increased negative regulation of monooxygenase activity] which results in decreased oxidation of Testosterone] which results in decreased chemical synthesis of 6 beta-hydroxytestosterone, in Microsomes, Liver (PMID 28726718)
- N-methylmaleimide results in increased positive regulation of monooxygenase activity, in Microsomes, Liver (PMID 28726718)
- [N-methylmaleimide results in increased positive regulation of monooxygenase activity] which results in increased oxidation of Mephenytoin, in Microsomes, Liver (PMID 28726718)
- [[N-methylmaleimide results in increased positive regulation of monooxygenase activity] which results in increased oxidation of Mephenytoin] which results in increased chemical synthesis of 4-hydroxymephenytoin, in Microsomes, Liver (PMID 28726718)
- [N-methylmaleimide results in increased positive regulation of monooxygenase activity] which results in increased oxidation of Warfarin, in Microsomes, Liver (PMID 28726718)
- [[N-methylmaleimide results in increased positive regulation of monooxygenase activity] which results in increased oxidation of Warfarin] which results in increased chemical synthesis of 7-hydroxywarfarin, in Microsomes, Liver (PMID 28726718)
